EC 3.1.3.96: pseudouridine 5'-phosphatase

Reaction catalysed:
- psi-UMP + H2O = pseudouridine + phosphate
Other names: 5'-PsiMPase; pseudouridine 5'-monophosphatase
Comments:
- The enzyme, isolated from animals, dephosphorylates pseudouridine 5'-phosphate, a potential intermediate in rRNA degradation.
- Formerly EC 3.1.3.n6.
Class: Hydrolases (EC 3.-.-.-) > Acting on ester bonds (EC 3.1.-.-) > Phosphoric monoester hydrolases (EC 3.1.3.-)
Rhea reactions: psi-UMP + H2O = pseudouridine + phosphate (RHEA:10944)
Cofactors recorded on its proteins: Mg(2+) (3)

Swiss-Prot proteins (4 in 4 organisms):
- Drosophila melanogaster (Fruit fly): Gs1l (Q94529)
- Homo sapiens (Human): PUDP (Q08623)
- Mus musculus (Mouse): Pudp (Q9D5U5)
- Saccharomyces cerevisiae (strain ATCC 204508 / S288c) (Baker's yeast): YKL033W-A (Q86ZR7)
